Protein Scaffolds in MAP Kinase Signalling
Protein Scaffolds in MAP Kinase Signalling. Matthew D. Brown, et al. Cell Signal. ;21(4):462-469. PMC2668224, F3

Molecular scaffolds regulate the subcellular distribution of components of the MAPK pathway. Both IQGAP1 and KSR bind to Raf, MEK and ERK and are thought to localise the kinases to the plasma membrane, while MP-1 (through it interaction with p14) localises active MEK and ERK to endosomes. Following activation, ERK is free to phosphorylate cytosolic targets, or translocate to the nucleus and activate nuclear targets. KSR binds to ERK dimers and restricts them to cytosolic targets. Like MP-1, β-arrestins localise Raf, MEK and ERK to endosomes. However, once activated ERK is prevented from translocating to the nucleus and is restricted to cytosolic targets by an unknown mechanism. Sef restricts MEK and ERK to the Golgi and, like β-arrestin, prevents translocation of ERK to the nucleus, limiting it to cytosolic substrates. GPCR, G-protein coupled receptor; RTK, receptor tyrosine kinase.
